SynGO synapse annotation of Ppp1ca
Organism: Rattus norvegicus
Type: Gene Ontology causal activity model
Rationale: Fig.3: "Electron and light photomicrographs of PP1 immunoreactivity in the caudatoputamen. (A and B) Electron micrographs of immunoreactivity for PPla in the caudatoputamen. (A) Robust immunoreactivity for PP1a is present in dendritic spine heads (S). Weak immunoreactivity is present in dendritic shafts (D). Some axon terminals are also immunoreactive (AT). (Inset) The postsynaptic density (PSD; arrowhead) in the dendrite (D) is labeled." - "At the electron microscopic level, dendritic spine heads and spine necks were strongly immunoreactive (Fig. 3 A and B). Immunoreactivity was also observed in PSDs, but this immunoreactivity must be interpreted with caution, since immunoreaction product generated elsewhere in the spine could diffuse to the PSD and become fixed to it during osmication." - Note: the authors do only show the data from PPP1CA, but state: "Similar images are observed for PPlgamma1 (not shown).". Experimental description: "Six male Sprague-Dawley rats were transcardially perfused with 100 ml of phosphate buffer (0.1 M, pH 7..."

Annotated activities:
1. activity of Ppp1ca [PMID 7724573]
   occurs in: postsynapse (part of glutamatergic synapse (part of caudate-putamen)) [PMID 7724573]

Gene products: Ppp1ca